MNXR152268: UDPglucose--hexose-1-phosphate uridylyltransferase

Reaction: UDP-alpha-D-galactose (MNXM1104754) + D-glucopyranose 1-phosphate (MNXM1364212) = UDP-alpha-D-glucose (MNXM1364019) + alpha-D-galactose 1-phosphate (MNXM1364213)
Mass and charge balanced.
EC numbers: 2.7.7.12 (UDP-glucose--hexose-1-phosphate uridylyltransferase)

The same reaction in each source database:
- BiGG UGLT (UDPglucose--hexose-1-phosphate uridylyltransferase): D-Glucose 1-phosphate + UDPgalactose = Alpha-D-Galactose 1-phosphate + UDPglucose
- SABIO-RK 1268: alpha-D-Galactose 1-phosphate + UDPglucose = D-Glucose 1-phosphate + UDPgalactose
- VMH UGLT: UDPglucose + D-galactopyranose 1-phosphate => UDP-D-galactose(2-) + D-Glucose 1-phosphate
